tun (ZFIN:ZDB-GENE-070117-2441)
Organism: Danio rerio
Type: Gene Ontology causal activity model

Annotated activities:
- ZDB-GENE-070117-2441 acts causally upstream of or within brain development [mutant phenotype: PMID 9007238]